Organism: Desulfovibrio vulgaris str. Miyazaki F
Source: RegPrecise 3
Regulator type: Transcription factor
Size: 6 genes in 2 operons
Method: comparative genomics reconstruction; positions are relative to the first gene's start codon

Regulated operons:
Operon nrfH-nrfA
  Site: GTCAGATTTTTCTGTC at -277 (score 6.1)
  nrfH (DvMF_1491): Cytochrome c nitrite reductase, small subunit NrfH
  nrfA (DvMF_1490): Cytochrome c nitrite reductase, catalytic subunit NrfA
Operon DvMF_1860-lldP-glcD-glcF
  Site: GTCCGGATTTTCGGAC at -466 (score 4.6)
  DvMF_1860: pyruvate-ferredoxin oxidoreductase
  lldP (DvMF_1861): L-lactate permease
  glcD (DvMF_1862): Glycolate dehydrogenase (EC 1.1.99.14), subunit GlcD
  glcF (DvMF_1863): Glycolate oxidase iron-sulfur subunit GlcF

Regulon: DVU0621 regulon
Biological process: Nitrate and nitrite respiration
Effector: Nitrite
Regulator family: Fis
Regulator locus tag: DvMF_1493
Regulog: DVU0621 - Desulfovibrionales
